RPL7AP10 (Homo sapiens): relations recorded in Comparative Toxicogenomics Database

RPL7AP10 is affected by benzo[a]pyrene [PMID 21632981]; chloropicrin [PMID 28476498].